Relations of Homo sapiens 15,16-DiHODE in HumanCyc, through Pathway Commons
The pairs below are inferred automatically from reactions and complexes. Any citations are for those, not for the pair itself.

15,16-DiHODE is produced from 15(16)-EpODE.